MNXR172317: N-hydroxyarylamine O-acetyltransferase

Reaction: N-Acetyl-4-methoxyaniline + CoA = p-Anisidine + acetyl-CoA
Not balanced or not checked.
Compounds:
- N-Acetyl-4-methoxyaniline (MNXM1099766; sabiorkM:30260)
- CoA (MNXM727276; chebi:57287), C21H32N7O16P3S, charge -4, SMILES CC(C)(COP(=O)([O-])OP(=O)([O-])OC[C@H]1O[C@@H](N2C=NC3=C2N=CN=C3N)[C@H](O)[C@@H]1OP(=O)([O-])[O-])[C@@H](O)C(=O)NCCC(=O)NCCS
- p-Anisidine (MNXM1099767; sabiorkM:30261)
- acetyl-CoA (MNXM1104266; chebi:57288), C23H34N7O17P3S, charge -4, SMILES CC(=O)SCCNC(=O)CCNC(=O)[C@H](O)C(C)(C)COP(=O)([O-])OP(=O)([O-])OC[C@H]1O[C@@H](N2C=NC3=C2N=CN=C3N)[C@H](O)[C@@H]1OP(=O)([O-])[O-]
EC numbers: 2.3.1.118 (N-hydroxyarylamine O-acetyltransferase)

The same reaction in each source database:
- SABIO-RK 14453: Acetyl-CoA + p-Anisidine = Coenzyme A + N-Acetyl-4-methoxyaniline
